Cks1b (MGI:MGI:1889208)
Organism: Mus musculus
Type: Gene Ontology causal activity model

Annotated activities:
- Cks1b acts causally upstream of or within cell population proliferation (acts on population of fibroblast) [genetic interaction: PMID 18625720]
- Cks1b acts causally upstream of or within regulation of DNA-templated transcription [genetic interaction: PMID 18625720]
- Cks1b acts causally upstream of or within mitotic cell cycle phase transition [genetic interaction: PMID 18625720]
- Cks1b acts causally upstream of or within embryo development [genetic interaction: PMID 18625720]